Pathway: glycerol degradation via glycerol kinase pathway
Organism: Methylibium petroleiphilum (strain ATCC BAA-1232 / LMG 22953 / PM1)

Class: Polyol metabolism

Sub-pathway: sn-glycerol 3-phosphate from glycerol
Step 1 of 1: Glycerol kinase, gene glpK (Mpe_A3665), UniProt A2SM29, EC 2.7.1.30
  glycerol + ATP = sn-glycerol 3-phosphate + ADP + H(+) [RHEA:21644]
  Regulation: Inhibited by fructose 1,6-bisphosphate (FBP).
  Function: Key enzyme in the regulation of glycerol uptake and metabolism. Catalyzes the phosphorylation of glycerol to yield sn-glycerol 3-phosphate.
  Evidence for the pathway: by sequence model
